EC 2.1.2.9: methionyl-tRNA formyltransferase (part 1 of 2)

Other names: formylmethionyl-transfer ribonucleic synthetase; methionyl ribonucleic formyltransferase; methionyl-transfer ribonucleate methyltransferase; methionyl-transfer ribonucleic transformylase; methionyl-transfer RNA transformylase; methionyl-tRNA Met formyltransferase; methionyl-tRNA transformylase; N(10)-formyltetrahydrofolic-methionyl-transfer ribonucleic transformylase
Class: Transferases (EC 2.-.-.-) > Transferring one-carbon groups (EC 2.1.-.-) > Hydroxymethyl-, formyl- and related transferases (EC 2.1.2.-)
Reaction catalysed:
- L-methionyl-tRNA(fMet) + (6R)-10-formyltetrahydrofolate = N-formyl-L-methionyl-tRNA(fMet) + (6S)-5,6,7,8-tetrahydrofolate + H(+)
Rhea reactions: L-methionyl-tRNA(fMet) + (6R)-10-formyltetrahydrofolate = N-formyl-L-methionyl-tRNA(fMet) + (6S)-5,6,7,8-tetrahydrofolate + H(+) (RHEA:24380)

Swiss-Prot proteins (690 in 690 organisms):
- Acetivibrio thermocellus (strain ATCC 27405 / DSM 1237 / JCM 9322 / NBRC 103400 / NCIMB 10682 / NRRL B-4536 / VPI 7372) (Clostridium thermocellum): fmt (A3DCX5)
- Acidiphilium cryptum (strain JF-5): fmt (A5FVK3)
- Acidithiobacillus ferrooxidans (strain ATCC 23270 / DSM 14882 / CIP 104768 / NCIMB 8455) (Ferrobacillus ferrooxidans (strain ATCC 23270)): fmt (B7J3C1)
- Acidithiobacillus ferrooxidans (strain ATCC 53993 / BNL-5-31) (Leptospirillum ferrooxidans (ATCC 53993)): fmt (B5EJ84)
- Acidobacterium capsulatum (strain ATCC 51196 / DSM 11244 / BCRC 80197 / JCM 7670 / NBRC 15755 / NCIMB 13165 / 161): fmt (C1F542)
- Acidothermus cellulolyticus (strain ATCC 43068 / DSM 8971 / 11B): fmt (A0LUE0)
- Acidovorax ebreus (strain TPSY) (Diaphorobacter sp. (strain TPSY)): fmt (B9MI87)
- Acidovorax sp. (strain JS42): fmt (A1WD32)
- Acinetobacter baumannii (strain AB0057): fmt (B7I2C3)
- Acinetobacter baumannii (strain AB307-0294): fmt (B7GUZ7)
- Acinetobacter baumannii (strain ACICU): fmt (B2I2H7)
- Acinetobacter baumannii (strain ATCC 17978 / DSM 105126 / CIP 53.77 / LMG 1025 / NCDC KC755 / 5377): fmt (A3MAA1)
- Acinetobacter baumannii (strain AYE): fmt (B0VAE0)
- Acinetobacter baumannii (strain SDF): fmt (B0VQ12)
- Acinetobacter baylyi (strain ATCC 33305 / BD413 / ADP1): fmt (Q6F6P9)
- Actinobacillus pleuropneumoniae serotype 3 (strain JL03): fmt (B0BRR3)
- Actinobacillus pleuropneumoniae serotype 5b (strain L20): fmt (A3N2N5)
- Actinobacillus pleuropneumoniae serotype 7 (strain AP76): fmt (B3GYS0)
- Actinobacillus succinogenes (strain ATCC 55618 / DSM 22257 / CCUG 43843 / 130Z): fmt (A6VKJ6)
- Aeromonas hydrophila subsp. hydrophila (strain ATCC 7966 / DSM 30187 / BCRC 13018 / CCUG 14551 / JCM 1027 / KCTC 2358 / NCIMB 9240 / NCTC 8049): fmt (A0KEW9)
- Aeromonas salmonicida (strain A449): fmt (A4ST58)
- Afipia carboxidovorans (strain ATCC 49405 / DSM 1227 / KCTC 32145 / OM5) (Oligotropha carboxidovorans): fmt (B6JJP7)
- Agathobacter rectalis (strain ATCC 33656 / DSM 3377 / JCM 17463 / KCTC 5835 / VPI 0990) (Eubacterium rectale): fmt (C4ZEV8)
- Agrobacterium fabrum (strain C58 / ATCC 33970) (Agrobacterium tumefaciens (strain C58)): fmt (Q8UID0)
- Akkermansia muciniphila (strain ATCC BAA-835 / DSM 22959 / JCM 33894 / BCRC 81048 / CCUG 64013 / CIP 107961 / Muc): fmt (B2UQR9)
- Albidiferax ferrireducens (strain ATCC BAA-621 / DSM 15236 / T118) (Rhodoferax ferrireducens): fmt (Q21RP5)
- Alcanivorax borkumensis (strain ATCC 700651 / DSM 11573 / NCIMB 13689 / SK2): fmt (Q0VTE2)
- Aliivibrio fischeri (strain ATCC 700601 / ES114) (Vibrio fischeri): fmt (Q5E1Q7)
- Aliivibrio fischeri (strain MJ11) (Vibrio fischeri): fmt (B5FCW7)
- Alkalilimnicola ehrlichii (strain ATCC BAA-1101 / DSM 17681 / MLHE-1): fmt (Q0A5C0)
- Alkaliphilus metalliredigens (strain QYMF): fmt (A6TRW7)
- Alkaliphilus oremlandii (strain OhILAs) (Clostridium oremlandii (strain OhILAs)): fmt (A8MH85)
- Anaeromyxobacter dehalogenans (strain 2CP-C): fmt (Q2IGM4)
- Anaeromyxobacter dehalogenans (strain ATCC BAA-258 / DSM 21875 / 2CP-1): fmt (B8J9P3)
- Anaeromyxobacter sp. (strain K): fmt (B4UGK3)
- Anaplasma marginale (strain St. Maries): fmt (Q5PBC7)
- Anaplasma phagocytophilum (strain HZ): fmt (Q2GJB8)
- Aquifex aeolicus (strain VF5): fmt (O67890)
- Aromatoleum aromaticum (strain DSM 19018 / LMG 30748 / EbN1) (Azoarcus sp. (strain EbN1)): fmt (Q5P4H6)
- Arthrobacter sp. (strain FB24): fmt (A0JVJ5)
- Azobacteroides pseudotrichonymphae genomovar. CFP2: fmt (B6YQF1)
- Bacillus anthracis: fmt (Q81WH2)
- Bacillus anthracis (strain A0248): fmt (C3P637)
- Bacillus anthracis (strain CDC 684 / NRRL 3495): fmt (C3L761)
- Bacillus cereus (strain 03BB102): fmt (C1EP90)
- Bacillus cereus (strain AH187): fmt (B7HLJ9)
- Bacillus cereus (strain AH820): fmt (B7JJV3)
- Bacillus cereus (strain ATCC 14579 / DSM 31 / CCUG 7414 / JCM 2152 / NBRC 15305 / NCIMB 9373 / NCTC 2599 / NRRL B-3711): fmt (Q819U1)
- Bacillus cereus (strain B4264): fmt (B7HDY9)
- Bacillus cereus (strain G9842): fmt (B7IUM5)
- Bacillus cereus (strain Q1): fmt (B9IVF5)
- Bacillus cereus (strain ZK / E33L): fmt (Q636G0)
- Bacillus cytotoxicus (strain DSM 22905 / CIP 110041 / 391-98 / NVH 391-98): fmt (A7GRJ6)
- Bacillus licheniformis (strain ATCC 14580 / DSM 13 / JCM 2505 / CCUG 7422 / NBRC 12200 / NCIMB 9375 / NCTC 10341 / NRRL NRS-1264 / Gibson 46): fmt (Q65JS5)
- Bacillus mycoides (strain KBAB4) (Bacillus weihenstephanensis): fmt (A9VTA4)
- Bacillus pumilus (strain SAFR-032): fmt (A8FD38)
- Bacillus subtilis (strain 168): fmt (P94463)
- Bacillus thuringiensis (strain Al Hakam): fmt (A0RHN9)
- Bacillus thuringiensis subsp. konkukian (strain 97-27): fmt (Q6HEU9)
- Bacillus velezensis (strain DSM 23117 / BGSC 10A6 / LMG 26770 / FZB42) (Bacillus amyloliquefaciens subsp. plantarum): fmt (A7Z4J3)
- Bacteroides fragilis (strain ATCC 25285 / DSM 2151 / CCUG 4856 / JCM 11019 / LMG 10263 / NCTC 9343 / Onslow / VPI 2553 / EN-2): fmt (Q5L975)
- Bacteroides fragilis (strain YCH46): fmt (Q64PD6)
- Bacteroides thetaiotaomicron (strain ATCC 29148 / DSM 2079 / JCM 5827 / CCUG 10774 / NCTC 10582 / VPI-5482 / E50): fmt (Q8A0S6)
- Bartonella bacilliformis (strain ATCC 35685 / KC583 / Herrer 020/F12,63): fmt (A1UUB5)
- Bartonella henselae (strain ATCC 49882 / DSM 28221 / CCUG 30454 / Houston 1) (Rochalimaea henselae): fmt (Q6G5F1)
- Bartonella quintana (strain Toulouse) (Rochalimaea quintana): fmt (Q6G1G8)
- Bartonella tribocorum (strain DSM 28219 / CCUG 45778 / CIP 105476 / IBS 506): fmt (A9ILK1)
- Baumannia cicadellinicola subsp. Homalodisca coagulata: fmt (Q1LT57)
- Bdellovibrio bacteriovorus (strain ATCC 15356 / DSM 50701 / NCIMB 9529 / HD100): fmt (Q6MJL7)
- Beutenbergia cavernae (strain ATCC BAA-8 / DSM 12333 / CCUG 43141 / JCM 11478 / NBRC 16432 / NCIMB 13614 / HKI 0122): fmt (C5C697)
- Bifidobacterium adolescentis (strain ATCC 15703 / DSM 20083 / NCTC 11814 / E194a): fmt (A1A0U2)
- Bifidobacterium animalis subsp. lactis (strain AD011): fmt (B8DTX1)
- Bifidobacterium longum (strain DJO10A): fmt (B3DRM9)
- Bifidobacterium longum (strain NCC 2705): fmt (Q8G3H1)
- Bifidobacterium longum subsp. infantis (strain ATCC 15697 / DSM 20088 / JCM 1222 / NCTC 11817 / S12): fmt (B7GUP8)
- Blochmanniella floridana: fmt (Q7VQC1)
- Blochmanniella pennsylvanica (strain BPEN): fmt (Q493I2)
- Bordetella avium (strain 197N): fmt (Q2L0K7)
- Bordetella bronchiseptica (strain ATCC BAA-588 / NCTC 13252 / RB50) (Alcaligenes bronchisepticus): fmt (Q7WQS8)
- Bordetella parapertussis (strain 12822 / ATCC BAA-587 / NCTC 13253): fmt (Q7W1V2)
- Bordetella pertussis (strain Tohama I / ATCC BAA-589 / NCTC 13251): fmt (Q7VS89)
- Bordetella petrii (strain ATCC BAA-461 / DSM 12804 / CCUG 43448 / CIP 107267 / Se-1111R): fmt (A9IFQ1)
- Borrelia duttonii (strain Ly): fmt (B5RKW3)
- Borrelia garinii subsp. bavariensis (strain ATCC BAA-2496 / DSM 23469 / PBi) (Borreliella bavariensis): fmt (Q662V0)
- Borrelia hermsii (strain HS1 / DAH): fmt (B2S1P9)
- Borrelia recurrentis (strain A1): fmt (B5RQP3)
- Borrelia turicatae (strain 91E135): fmt (A1QYL4)
- Borreliella afzelii (strain PKo) (Borrelia afzelii): fmt (Q0SPA1)
- Borreliella burgdorferi (strain ATCC 35210 / DSM 4680 / CIP 102532 / B31) (Borrelia burgdorferi): fmt (O51091)
- Borreliella burgdorferi (strain ZS7) (Borrelia burgdorferi): fmt (B7J100)
- Bos taurus (Bovine): MTFMT (O77480)
- Bradyrhizobium diazoefficiens (strain JCM 10833 / BCRC 13528 / IAM 13628 / NBRC 14792 / USDA 110): fmt (Q89BP0)
- Bradyrhizobium sp. (strain BTAi1 / ATCC BAA-1182): fmt (A5ESQ6)
- Bradyrhizobium sp. (strain ORS 278): fmt (A4YLC0)
- Brucella abortus (strain 2308): fmt (Q2YJQ3)
- Brucella abortus (strain S19): fmt (B2SC20)
- Brucella abortus biovar 1 (strain 9-941): fmt (Q576T0)
- Brucella anthropi (strain ATCC 49188 / DSM 6882 / CCUG 24695 / JCM 21032 / LMG 3331 / NBRC 15819 / NCTC 12168 / Alc 37) (Ochrobactrum anthropi): fmt (A6WYK8)
- Brucella canis (strain ATCC 23365 / NCTC 10854 / RM-666): fmt (A9MCV9)
- Brucella melitensis biotype 1 (strain ATCC 23456 / CCUG 17765 / NCTC 10094 / 16M): fmt (P64132)
- Brucella melitensis biotype 2 (strain ATCC 23457): fmt (C0RMH3)
- Brucella ovis (strain ATCC 25840 / 63/290 / NCTC 10512): fmt (A5VVU0)
- Brucella suis (strain ATCC 23445 / NCTC 10510): fmt (A9WW44)
- Brucella suis biovar 1 (strain 1330): fmt (P64133)
- Buchnera aphidicola subsp. Acyrthosiphon pisum (strain 5A): fmt (B8D9S0)
- Buchnera aphidicola subsp. Acyrthosiphon pisum (strain APS) (Acyrthosiphon pisum symbiotic bacterium): fmt (P57564)
- Buchnera aphidicola subsp. Acyrthosiphon pisum (strain Tuc7): fmt (B8D822)
- Buchnera aphidicola subsp. Baizongia pistaciae (strain Bp): fmt (P59557)
- Buchnera aphidicola subsp. Schizaphis graminum (strain Sg): fmt (Q8K974)
- Burkholderia ambifaria (strain ATCC BAA-244 / DSM 16087 / CCUG 44356 / LMG 19182 / AMMD) (Burkholderia cepacia (strain AMMD)): fmt (Q0BAT6)
- Burkholderia ambifaria (strain MC40-6): fmt (B1YPX6)
- Burkholderia cenocepacia (strain ATCC BAA-245 / DSM 16553 / LMG 16656 / NCTC 13227 / J2315 / CF5610) (Burkholderia cepacia (strain J2315)): fmt (B4E7V8)
- Burkholderia cenocepacia (strain HI2424): fmt (A0KBJ7)
- Burkholderia lata (strain ATCC 17760 / DSM 23089 / LMG 22485 / NCIMB 9086 / R18194 / 383): fmt (Q39BU5)
- Burkholderia mallei (strain ATCC 23344): fmt (Q62MT4)
- Burkholderia multivorans (strain ATCC 17616 / 249): fmt (A9AC69)
- Burkholderia orbicola (strain AU 1054): fmt (Q1BSJ4)
- Burkholderia orbicola (strain MC0-3): fmt (B1K0J5)
- Burkholderia pseudomallei (strain 1106a): fmt (A3NQ23)
- Burkholderia pseudomallei (strain 1710b): fmt (Q3JXE1)
- Burkholderia pseudomallei (strain 668): fmt (A3N4D4)
- Burkholderia pseudomallei (strain K96243): fmt (Q63YR6)
- Burkholderia thailandensis (strain ATCC 700388 / DSM 13276 / CCUG 48851 / CIP 106301 / E264): fmt (Q2T2B1)
- Burkholderia vietnamiensis (strain G4 / LMG 22486) (Burkholderia cepacia (strain R1808)): fmt (A4JJ22)
- Caldanaerobacter subterraneus subsp. tengcongensis (strain DSM 15242 / JCM 11007 / NBRC 100824 / MB4) (Thermoanaerobacter tengcongensis): fmt (Q8R9T1)
- Caldicellulosiruptor saccharolyticus (strain ATCC 43494 / DSM 8903 / Tp8T 6331): fmt (A4XL81)
- Campylobacter curvus (strain 525.92): fmt (A7H026)
- Campylobacter fetus subsp. fetus (strain 82-40): fmt (A0RR35)
- Campylobacter hominis (strain ATCC BAA-381 / DSM 21671 / CCUG 45161 / LMG 19568 / NCTC 13146 / CH001A): fmt (A7I168)
- Campylobacter jejuni (strain RM1221): fmt (Q5HX68)
- Campylobacter jejuni subsp. doylei (strain ATCC BAA-1458 / RM4099 / 269.97): fmt (A7H1H2)
- Campylobacter jejuni subsp. jejuni serotype O:2 (strain ATCC 700819 / NCTC 11168): fmt (Q9PJ28)
- Campylobacter jejuni subsp. jejuni serotype O:23/36 (strain 81-176): fmt (A1VXI1)
- Campylobacter jejuni subsp. jejuni serotype O:6 (strain 81116 / NCTC 11828): fmt (A8FJQ3)
- Campylobacter lari (strain RM2100 / D67 / ATCC BAA-1060): fmt (B9KER4)
- Carboxydothermus hydrogenoformans (strain ATCC BAA-161 / DSM 6008 / Z-2901): fmt (Q3AC19)
- Caulobacter sp. (strain K31): fmt (B0T1S7)
- Caulobacter vibrioides (strain ATCC 19089 / CIP 103742 / CB 15) (Caulobacter crescentus): fmt (Q9ABE9)
- Caulobacter vibrioides (strain NA1000 / CB15N) (Caulobacter crescentus): fmt (B8GYF1)
- Cereibacter sphaeroides (strain ATCC 17023 / DSM 158 / JCM 6121 / CCUG 31486 / LMG 2827 / NBRC 12203 / NCIMB 8253 / ATH 2.4.1.) (Rhodobacter sphaeroides): fmt (Q3IZH6)
- Cereibacter sphaeroides (strain ATCC 17025 / ATH 2.4.3) (Rhodobacter sphaeroides): fmt (A4WNU8)
- Cereibacter sphaeroides (strain ATCC 17029 / ATH 2.4.9) (Rhodobacter sphaeroides): fmt (A3PMS1)
- Cereibacter sphaeroides (strain KD131 / KCTC 12085) (Rhodobacter sphaeroides): fmt (B9KML7)
- Chelativorans sp. (strain BNC1): fmt (Q11LC8)
- Chlamydia abortus (strain DSM 27085 / S26/3) (Chlamydophila abortus): fmt (Q5L722)
- Chlamydia caviae (strain ATCC VR-813 / DSM 19441 / 03DC25 / GPIC) (Chlamydophila caviae): fmt (Q824Q3)
- Chlamydia muridarum (strain MoPn / Nigg): fmt (Q9PJL2)
- Chlamydia pneumoniae (Chlamydophila pneumoniae): fmt (Q9Z7Q5)
- Chlamydia trachomatis serovar A (strain ATCC VR-571B / DSM 19440 / HAR-13): fmt (Q3KLG7)
- Chlamydia trachomatis serovar D (strain ATCC VR-885 / DSM 19411 / UW-3/Cx): fmt (O84535)
- Chlamydia trachomatis serovar L2 (strain ATCC VR-902B / DSM 19102 / 434/Bu): fmt (B0B8A4)
- Chlamydia trachomatis serovar L2b (strain UCH-1/proctitis): fmt (B0B9Y3)
- Chlorobaculum tepidum (strain ATCC 49652 / DSM 12025 / NBRC 103806 / TLS) (Chlorobium tepidum): fmt (Q8KCG8)
- Chlorobium chlorochromatii (strain CaD3): fmt (Q3ATB5)
- Chlorobium limicola (strain DSM 245 / NBRC 103803 / 6330): fmt (B3EE18)
- Chlorobium luteolum (strain DSM 273 / BCRC 81028 / 2530) (Pelodictyon luteolum): fmt (Q3B2V0)
- Chlorobium phaeobacteroides (strain BS1): fmt (B3EPG6)
- Chlorobium phaeobacteroides (strain DSM 266 / SMG 266 / 2430): fmt (A1BHJ9)
- Chlorobium phaeovibrioides (strain DSM 265 / 1930) (Prosthecochloris vibrioformis (strain DSM 265)): fmt (A4SFP1)
- Chloroflexus aggregans (strain MD-66 / DSM 9485): fmt (B8G4D0)
- Chloroflexus aurantiacus (strain ATCC 29364 / DSM 637 / Y-400-fl): fmt (B9LFJ4)
- Chloroflexus aurantiacus (strain ATCC 29366 / DSM 635 / J-10-fl): fmt (A9WAR0)
- Chromobacterium violaceum (strain ATCC 12472 / DSM 30191 / JCM 1249 / CCUG 213 / NBRC 12614 / NCIMB 9131 / NCTC 9757 / MK): fmt (Q7NQ76)
- Chromohalobacter israelensis (strain ATCC BAA-138 / DSM 3043 / CIP 106854 / NCIMB 13768 / 1H11) (Chromohalobacter salexigens): fmt (Q1QTJ4)
- Citrifermentans bemidjiense (strain ATCC BAA-1014 / DSM 16622 / JCM 12645 / Bem) (Geobacter bemidjiensis): fmt (B5ED77)
- Clavibacter michiganensis subsp. michiganensis (strain NCPPB 382): fmt (A5CRW8)
- Clavibacter sepedonicus (Clavibacter michiganensis subsp. sepedonicus): fmt (B0REV2)
- Clostridioides difficile (strain 630) (Peptoclostridium difficile): fmt (Q182S2)
- Clostridium acetobutylicum (strain ATCC 824 / DSM 792 / JCM 1419 / IAM 19013 / LMG 5710 / NBRC 13948 / NRRL B-527 / VKM B-1787 / 2291 / W): fmt (O05101)
- Clostridium beijerinckii (strain ATCC 51743 / NCIMB 8052) (Clostridium acetobutylicum): fmt (A6LSJ8)
- Clostridium botulinum (strain Alaska E43 / Type E3): fmt (B2V4B2)
- Clostridium botulinum (strain Eklund 17B / Type B): fmt (B2THS2)
- Clostridium novyi (strain NT): fmt (A0Q115)
- Clostridium perfringens (strain 13 / Type A): fmt (Q8XJL3)
- Clostridium perfringens (strain SM101 / Type A): fmt (Q0SS78)
- Clostridium tetani (strain Massachusetts / E88): fmt (Q895Q1)
- Colwellia psychrerythraea (strain 34H / ATCC BAA-681) (Vibrio psychroerythus): fmt (Q48AS9)
- Coprothermobacter proteolyticus (strain ATCC 35245 / DSM 5265 / OCM 4 / BT): fmt (B5Y7I0)
- Corynebacterium aurimucosum (strain ATCC 700975 / DSM 44827 / CIP 107346 / CN-1) (Corynebacterium nigricans): fmt (C3PG27)
- Corynebacterium diphtheriae (strain ATCC 700971 / NCTC 13129 / Biotype gravis): fmt (Q6NH23)
- Corynebacterium efficiens (strain DSM 44549 / YS-314 / AJ 12310 / JCM 11189 / NBRC 100395): fmt (Q8FT52)
- Corynebacterium glutamicum (strain ATCC 13032 / DSM 20300 / JCM 1318 / BCRC 11384 / CCUG 27702 / LMG 3730 / NBRC 12168 / NCIMB 10025 / NRRL B-2784 / 534): fmt (Q8NQ47)
- Corynebacterium glutamicum (strain R): fmt (A4QEH4)
- Corynebacterium jeikeium (strain K411): fmt (Q4JVI0)
- Corynebacterium urealyticum (strain ATCC 43042 / DSM 7109): fmt (B1VDP0)
- Coxiella burnetii (strain CbuG_Q212) (Coxiella burnetii (strain Q212)): fmt (B6J3C2)
- Coxiella burnetii (strain CbuK_Q154) (Coxiella burnetii (strain Q154)): fmt (B6J655)
- Coxiella burnetii (strain Dugway 5J108-111): fmt (A9KH14)
- Coxiella burnetii (strain RSA 331 / Henzerling II): fmt (A9N9H5)
- Coxiella burnetii (strain RSA 493 / Nine Mile phase I): fmt (Q83AA8)
- Cronobacter sakazakii (strain ATCC BAA-894) (Enterobacter sakazakii): fmt (A7MPE8)
- Cutibacterium acnes (strain DSM 16379 / KPA171202) (Propionibacterium acnes): fmt (Q6A8H1)
- Cyanothece sp. (strain PCC 7425 / ATCC 29141): fmt (B8HUR2)
- Dechloromonas aromatica (strain RCB): fmt (Q47K50)
- Dehalococcoides mccartyi (strain ATCC BAA-2100 / JCM 16839 / KCTC 5957 / BAV1): fmt (A5FPB5)
- Dehalococcoides mccartyi (strain ATCC BAA-2266 / KCTC 15142 / 195) (Dehalococcoides ethenogenes (strain 195)): fmt (Q3Z614)
- Dehalococcoides mccartyi (strain CBDB1): fmt (Q3ZZW0)
- Deinococcus radiodurans (strain ATCC 13939 / DSM 20539 / JCM 16871 / CCUG 27074 / LMG 4051 / NBRC 15346 / NCIMB 9279 / VKM B-1422 / R1): fmt (Q9RRQ3)
- Delftia acidovorans (strain DSM 14801 / SPH-1): fmt (A9BS67)
- Desulforamulus reducens (strain ATCC BAA-1160 / DSM 100696 / MI-1) (Desulfotomaculum reducens): fmt (A4J579)
- Desulfotalea psychrophila (strain LSv54 / DSM 12343): fmt (Q6AQ97)
- Desulfovibrio desulfuricans (strain ATCC 27774 / DSM 6949 / MB): fmt (B8J1H5)
- Dichelobacter nodosus (strain VCS1703A): fmt (A5EWL9)
- Dictyoglomus thermophilum (strain ATCC 35947 / DSM 3960 / H-6-12): fmt (B5YF45)
- Dictyoglomus turgidum (strain DSM 6724 / Z-1310): fmt (B8E0X6)
- Dinoroseobacter shibae (strain DSM 16493 / NCIMB 14021 / DFL 12): fmt (A8LLC0)
- Ectopseudomonas mendocina (strain ymp) (Pseudomonas mendocina): fmt (A4XNB2)
- Edwardsiella ictaluri (strain 93-146): fmt (C5BF18)
- Ehrlichia canis (strain Jake): fmt (Q3YSQ0)
- Ehrlichia chaffeensis (strain ATCC CRL-10679 / Arkansas): fmt (Q2GFU1)
- Ehrlichia ruminantium (strain Gardel): fmt (Q5FFG4)
- Ehrlichia ruminantium (strain Welgevonden): fmt (Q5HBX2)
- Elusimicrobium minutum (strain Pei191): fmt (B2KCQ4)
- Endomicrobium trichonymphae: fmt (B1GZ11)
- Enterobacter sp. (strain 638): fmt (A4WF96)
- Enterococcus faecalis (strain ATCC 700802 / V583): fmt (Q82ZD8)
- Erwinia tasmaniensis (strain DSM 17950 / CFBP 7177 / CIP 109463 / NCPPB 4357 / Et1/99): fmt (B2VK94)
- Escherichia coli (strain 55989 / EAEC): fmt (B7LHY8)
- Escherichia coli (strain ATCC 8739 / DSM 1576 / NBRC 3972 / NCIMB 8545 / WDCM 00012 / Crooks): fmt (B1IQ12)
- Escherichia coli (strain K12 / DH10B): fmt (B1X6E0)
- Escherichia coli (strain K12 / MC4100 / BW2952): fmt (C4ZUE2)
- Escherichia coli (strain K12): fmt (P23882)
- Escherichia coli (strain SE11): fmt (B6I201)
- Escherichia coli (strain SMS-3-5 / SECEC): fmt (B1LGP4)
- Escherichia coli (strain UTI89 / UPEC): fmt (Q1R645)
- Escherichia coli O127:H6 (strain E2348/69 / EPEC): fmt (B7UK11)
- Escherichia coli O139:H28 (strain E24377A / ETEC): fmt (A7ZSH6)
- Escherichia coli O157:H7: fmt (Q8X8F1)
- Escherichia coli O157:H7 (strain EC4115 / EHEC): fmt (B5YT07)
- Escherichia coli O17:K52:H18 (strain UMN026 / ExPEC): fmt (B7NDQ9)
- Escherichia coli O1:K1 / APEC: fmt (A1AGH9)
- Escherichia coli O45:K1 (strain S88 / ExPEC): fmt (B7MCQ3)
- Escherichia coli O6:H1 (strain CFT073 / ATCC 700928 / UPEC): fmt (Q8FD13)
- Escherichia coli O6:K15:H31 (strain 536 / UPEC): fmt (Q0TCH4)
- Escherichia coli O7:K1 (strain IAI39 / ExPEC): fmt (B7NLK7)
- Escherichia coli O8 (strain IAI1): fmt (B7M0Z3)
- Escherichia coli O81 (strain ED1a): fmt (B7N172)
- Escherichia coli O9:H4 (strain HS): fmt (A8A592)
- Escherichia fergusonii (strain ATCC 35469 / DSM 13698 / CCUG 18766 / IAM 14443 / JCM 21226 / LMG 7866 / NBRC 102419 / NCTC 12128 / CDC 0568-73): fmt (B7LRQ4)
- Fervidobacterium nodosum (strain ATCC 35602 / DSM 5306 / Rt17-B1): fmt (A7HLH4)
- Finegoldia magna (strain ATCC 29328 / DSM 20472 / WAL 2508) (Peptostreptococcus magnus): fmt (B0S140)
- Flavobacterium johnsoniae (strain ATCC 17061 / DSM 2064 / JCM 8514 / BCRC 14874 / CCUG 350202 / NBRC 14942 / NCIMB 11054 / UW101) (Cytophaga johnsonae): fmt (A5FNN7)
- Flavobacterium psychrophilum (strain ATCC 49511 / DSM 21280 / CIP 103535 / JIP02/86): fmt (A6H148)
- Francisella philomiragia subsp. philomiragia (strain ATCC 25017 / CCUG 19701 / FSC 153 / O#319-036): fmt (B0U0T8)
- Francisella tularensis subsp. holarctica (strain FTNF002-00 / FTA): fmt (A7NCY0)
- Francisella tularensis subsp. holarctica (strain LVS): fmt (Q2A2U6)
- Francisella tularensis subsp. holarctica (strain OSU18): fmt (Q0BLC5)
- Francisella tularensis subsp. mediasiatica (strain FSC147): fmt (B2SGG5)
- Francisella tularensis subsp. novicida (strain ATCC 15482 / CCUG 33449 / U112): fmt (A0Q626)
- Francisella tularensis subsp. tularensis (strain FSC 198): fmt (Q14HS3)
- Francisella tularensis subsp. tularensis (strain SCHU S4 / Schu 4): fmt (Q5NGC1)
- Francisella tularensis subsp. tularensis (strain WY96-3418): fmt (A4IXN6)
- Frankia alni (strain DSM 45986 / CECT 9034 / ACN14a): fmt (Q0RF89)
- Frankia casuarinae (strain DSM 45818 / CECT 9043 / HFP020203 / CcI3): fmt (Q2J845)
- Fusobacterium nucleatum subsp. nucleatum (strain ATCC 25586 / DSM 15643 / BCRC 10681 / CIP 101130 / JCM 8532 / KCTC 2640 / LMG 13131 / VPI 4355): fmt (Q8RDM3)
- Geobacillus kaustophilus (strain HTA426): fmt (Q5L0S3)
- Geobacillus sp. (strain WCH70): fmt (C5D8R6)
- Geobacillus thermodenitrificans (strain NG80-2): fmt (A4IM47)
- Geobacter metallireducens (strain ATCC 53774 / DSM 7210 / GS-15): fmt (Q39QC2)
- Geobacter sulfurreducens (strain ATCC 51573 / DSM 12127 / PCA): fmt (Q74GW4)
- Geotalea daltonii (strain DSM 22248 / JCM 15807 / FRC-32) (Geobacter daltonii): fmt (B9M2D5)
- Geotalea uraniireducens (strain Rf4) (Geobacter uraniireducens): fmt (A5GBL0)
- Gillisella ampelina (strain ATCC BAA-846 / DSM 112012 / S4) (Agrobacterium vitis): fmt (B9JQX1)
- Glaesserella parasuis serovar 5 (strain SH0165) (Haemophilus parasuis): fmt (B8F7U6)
- Gloeobacter violaceus (strain ATCC 29082 / PCC 7421): fmt (Q7NJK1)
- Gloeothece citriformis (strain PCC 7424) (Cyanothece sp. (strain PCC 7424)): fmt (B7KHD0)
- Gluconacetobacter diazotrophicus (strain ATCC 49037 / DSM 5601 / CCUG 37298 / CIP 103539 / LMG 7603 / PAl5): fmt (A9HKQ4)
- Gluconobacter oxydans (strain 621H) (Gluconobacter suboxydans): fmt (Q5FPX2)
- Granulibacter bethesdensis (strain ATCC BAA-1260 / CGDNIH1): fmt (Q0BUB3)
- Haemophilus ducreyi (strain 35000HP / ATCC 700724): fmt (Q7VK98)
- Haemophilus influenzae (strain 86-028NP): fmt (Q4QMV7)
- Haemophilus influenzae (strain ATCC 51907 / DSM 11121 / KW20 / Rd): fmt (P44787)
- Haemophilus influenzae (strain PittEE): fmt (A5UEB3)
- Haemophilus influenzae (strain PittGG): fmt (A5UH91)
- Hahella chejuensis (strain KCTC 2396): fmt (Q2SQX2)
- Halalkalibacterium halodurans (strain ATCC BAA-125 / DSM 18197 / FERM 7344 / JCM 9153 / C-125) (Bacillus halodurans): fmt (Q9K9Y6)
- Halorhodospira halophila (strain DSM 244 / SL1) (Ectothiorhodospira halophila (strain DSM 244 / SL1)): fmt (A1WZH3)
- Halothermothrix orenii (strain H 168 / OCM 544 / DSM 9562): fmt (B8CWS7)
- Hamiltonella defensa subsp. Acyrthosiphon pisum (strain 5AT): fmt (C4K6Y1)
- Helicobacter acinonychis (strain Sheeba): fmt (Q17Y87)
- Helicobacter pylori (strain ATCC 700392 / 26695) (Campylobacter pylori): fmt (P56461)
- Helicobacter pylori (strain HPAG1): fmt (Q1CSC6)
- Helicobacter pylori (strain J99 / ATCC 700824) (Campylobacter pylori J99): fmt (Q9ZK72)
- Helicobacter pylori (strain P12): fmt (B6JMY1)
- Heliobacterium modesticaldum (strain ATCC 51547 / Ice1): fmt (B0TGS9)
- Herminiimonas arsenicoxydans: fmt (A4G1G8)
- Herpetosiphon aurantiacus (strain ATCC 23779 / DSM 785 / 114-95): fmt (A9B2Z9)
- Histophilus somni (strain 129Pt) (Haemophilus somnus): fmt (Q0I182)
- Histophilus somni (strain 2336) (Haemophilus somnus): fmt (B0UWZ4)
- Homo sapiens (Human): MTFMT (Q96DP5)
- Hydrogenobaculum sp. (strain Y04AAS1): fmt (B4U5Z8)
- Hydrogenovibrio crunogenus (strain DSM 25203 / XCL-2) (Thiomicrospira crunogena): fmt (Q31J85)
- Idiomarina loihiensis (strain ATCC BAA-735 / DSM 15497 / L2-TR): fmt (Q5QXI6)
- Jannaschia sp. (strain CCS1): fmt (Q28V76)
- Janthinobacterium sp. (strain Marseille) (Minibacterium massiliensis): fmt (A6SU87)
- Kineococcus radiotolerans (strain ATCC BAA-149 / DSM 14245 / SRS30216): fmt (A6WCA9)
- Klebsiella pneumoniae subsp. pneumoniae (strain ATCC 700721 / MGH 78578): fmt (A6TEU1)
- Klebsiella variicola (strain 342) (Klebsiella pneumoniae): fmt (B5XNC3)
- Koribacter versatilis (strain Ellin345): fmt (Q1IIS2)
- Kosmotoga olearia (strain ATCC BAA-1733 / DSM 21960 / TBF 19.5.1): fmt (C5CG19)
- Lachnospira eligens (strain ATCC 27750 / DSM 3376 / VPI C15-48 / C15-B4) (Eubacterium eligens): fmt (C4Z520)
- Lacticaseibacillus casei (strain BL23) (Lactobacillus casei): fmt (B3WEW9)
- Lacticaseibacillus paracasei (strain ATCC 334 / BCRC 17002 / CCUG 31169 / CIP 107868 / KCTC 3260 / NRRL B-441) (Lactobacillus paracasei): fmt (Q038H3)
- Lactiplantibacillus plantarum (strain ATCC BAA-793 / NCIMB 8826 / WCFS1) (Lactobacillus plantarum): fmt (Q88WL3)
- Lactobacillus acidophilus (strain ATCC 700396 / NCK56 / N2 / NCFM): fmt (Q5FJH5)
- Lactobacillus delbrueckii subsp. bulgaricus (strain ATCC BAA-365 / Lb-18): fmt (Q049P0)
- Lactobacillus gasseri (strain ATCC 33323 / DSM 20243 / BCRC 14619 / CIP 102991 / JCM 1131 / KCTC 3163 / NCIMB 11718 / NCTC 13722 / AM63): fmt (Q044H0)
- Lactobacillus johnsonii (strain CNCM I-12250 / La1 / NCC 533): fmt (Q74IM9)
- Lactococcus lactis subsp. cremoris (strain MG1363): fmt (A2RN27)
- Lactococcus lactis subsp. cremoris (strain SK11): fmt (Q02WP8)
- Lactococcus lactis subsp. lactis (strain IL1403) (Streptococcus lactis): fmt (Q9CEE9)
- Latilactobacillus sakei subsp. sakei (strain 23K) (Lactobacillus sakei subsp. sakei): fmt (Q38XT6)
- Legionella pneumophila (strain Corby): fmt (A5IAY3)
- Legionella pneumophila (strain Lens): fmt (Q5WTK7)
- Legionella pneumophila (strain Paris): fmt (Q5X1U6)
- Legionella pneumophila subsp. pneumophila (strain Philadelphia 1 / ATCC 33152 / DSM 7513): fmt (Q5ZSC5)
- Leifsonia xyli subsp. xyli (strain CTCB07): fmt (Q6AF77)
- Leptospira borgpetersenii serovar Hardjo-bovis (strain JB197): fmt (Q04SV8)
- Leptospira borgpetersenii serovar Hardjo-bovis (strain L550): fmt (Q050Y2)
- Leptospira interrogans serogroup Icterohaemorrhagiae serovar Lai (strain 56601): fmt (Q8F3K6)
- Leptospira interrogans serogroup Icterohaemorrhagiae serovar copenhageni (strain Fiocruz L1-130): fmt (Q72S34)
- Leptothrix cholodnii (strain ATCC 51168 / LMG 8142 / SP-6) (Leptothrix discophora (strain SP-6)): fmt (B1XW99)
- Levilactobacillus brevis (strain ATCC 367 / BCRC 12310 / CIP 105137 / JCM 1170 / LMG 11437 / NCIMB 947 / NCTC 947) (Lactobacillus brevis): fmt (Q03RS3)
- Ligilactobacillus salivarius (strain UCC118) (Lactobacillus salivarius): fmt (Q1WUB1)
- Limosilactobacillus fermentum (strain NBRC 3956 / LMG 18251) (Lactobacillus fermentum): fmt (B2GD55)
- Listeria innocua serovar 6a (strain ATCC BAA-680 / CLIP 11262): fmt (Q92AI5)
- Listeria monocytogenes serotype 4a (strain HCC23): fmt (B8DDS9)
- Listeria monocytogenes serotype 4b (strain CLIP80459): fmt (C1KWC2)
